BDNF and TrkB signalling pathways
Modulation of BDNF/TrkB Signalling Pathway in Alzheimer’s Disease: Mechanistic Insights and the Role of Stem Cell Therapy. Zairin Zulaikha Harun, et al. Biomedicines. 2025 Dec;13(12). PMC12730497, F1

Overview of BDNF and TrkB signalling pathways. Upon binding of BDNF to TrkB, it will induce receptor homodimerization and activation which will then further trigger signalling pathways, such as PI3K/Akt, MAPK/ERK and PLC-γ pathways. These pathways are crucial for neuronal survival and developmental and synaptic plasticity. Image(s) adapted from Servier Medical Art (https://smart.servier.com/), licensed under CC BY 4.0 (https://creativecommons.org/licenses/by/4.0/)

Text mining of the figure suggests these Homo sapiens genes: PDK1, GAB1, GRB2, BDNF
